# Epstein-Barr virus infection
KEGG reference pathway map05169
Class: Human Diseases > Infectious disease: viral

Epstein-Barr virus (EBV) is a gamma-herpes virus that widely infects human populations predominantly at an early age but remains mostly asymptomatic. EBV has been linked to a wide spectrum of human malignancies, including nasopharyngeal carcinoma and other hematologic cancers, like Hodgkin's lymphoma, Burkitt's lymphoma (BL), B-cell immunoblastic lymphoma in HIV patients, and posttransplant-associated lymphoproliferative diseases.  EBV has the unique ability to establish life-long latent infection in primary human B lymphocytes. During latent infection, EBV expresses a small subset of genes, including 6 nuclear antigens (EBNA-1, -2, -3A, -3B, -3C, and -LP), 3 latent membrane proteins (LMP-1, -2A, and -2B), 2 small noncoding RNAs (EBER-1 and 2). On the basis of these latent gene expression, three different latency patterns associated with the types of cancers are recognized.

## Interactions and regulation
  BLLF1 binds CR2 and CD19.
  gH/gL binds BBRF2.
  BBRF2 binds MHC2.
  TLR2 activates MYD88.
  MYD88 activates IRAK4/IRAK1.
  IRAK4/IRAK1 activates MAP3K7IP1/MAP3K7IP2.
  BPLF1 inhibits the complex of TRAF6 + MAP3K7 + MAP3K7IP1/MAP3K7IP2, IKBKA/IKBKB/IKBKG and NFKBIB/NFKBIA/NFKBIE.
  The complex of TRAF6 + MAP3K7 + MAP3K7IP1/MAP3K7IP2 activates IKBKA/IKBKB/IKBKG by phosphorylation.
  IKBKA/IKBKB/IKBKG phosphorylates NFKBIB/NFKBIA/NFKBIE.
  NFKB1/RELA dissociates from NFKBIB/NFKBIA/NFKBIE.
  NFKB1/RELA induces expression of TNF and IL6.
  TNFRSF6 activates FADD.
  FADD activates CASP8.
  CASP8 activates CASP3 and BID.
  BID activates BAX/BAK.
  BAX/BAK indirectly activates CYC.
  CYC activates APAF1.
  APAF1 activates CASP9.
  CASP9 activates CASP3.
  EIF2AK2 activates FADD.
  RIGI activates MAVS.
  MAVS activates the complex of TRAF6 + MAP3K7 + MAP3K7IP1/MAP3K7IP2 and TRAF3.
  TRAF3 activates the complex of TBK1 + IKBKE.
  The complex of TBK1 + IKBKE activates IRF7 and IRF3 by phosphorylation.
  IRF3 induces expression of IFNA and IFNB.
  IRF7 induces expression of IFNA and IFNB.
  BGLF4 inhibits IRF3.
  EBNA6 indirectly inhibits BCL2L11.
  BARF1 indirectly activates BCL2.
  BHRF1 inhibits BCL2L11, BAX/BAK and BID.
  BHRF1 indirectly activates BCL2.
  BGLF4 inhibits the complex of STAT1 + STAT2 + IRF9.
  The complex of STAT1 + STAT2 + IRF9 induces expression of EIF2AK2, OAS, IRF7, CXCL10 and ISG15.
  IFNA/IFNB activates IFNAR1/IFNAR2.
  IFNAR1/IFNAR2 activates JAK1 and TYK2.
  JAK1 activates the complex of STAT1 + STAT2 + IRF9.
  TYK2 activates the complex of STAT1 + STAT2 + IRF9.
  LMP1 inhibits JAK1 and TYK2.
  BNLF2A inhibits the complex of ABCB2/ABCB3 + TAPBP.
  The complex of ABCB2/ABCB3 + TAPBP binds the complex of PDIA3 + CALR.
  The complex of PDIA3 + CALR binds MHC1.
  MHC1 binds B2M.
  EBNALP activates EBNA2.
  EBNA2 activates RBPSUH.
  EBNA2 binds SNW1.
  RBPSUH induces expression of LMP1, CR2, HES1, FCER2, RUNX3 and MYC.
  The complex of SIN3A + SAP30 + CIR + NCOR2 + HDAC1_2 inhibits RBPSUH.
  BILF1 inhibits MHC1.
  EBNA1 inhibits PSMC2 group (PSMC2, PSMC1, PSMC4, PSMC6, PSMC3, PSMC5, PSMD2, PSMD1, PSMD3, PSMD12, PSMD11, PSMD6, PSMD7, PSMD13, PSMD4, PSMD14, PSMD8, RPN13, SHFM1).
  EBNA1 inhibits USP7.
  USP7 activates TP53.
  TP53 induces expression of CDKN1A, GADD45, BAX, BAK, DDB2 and POLK.
  EBNA3 inhibits RBPSUH.
  EBNA4 inhibits RBPSUH.
  EBNA6 inhibits RBPSUH.
  NFKB1/RELA induces expression of FCER2, ENTPD1_3_8, TNFRSF5, CD44, ITGAL, CD58, ICAM1, VIM, TNFAIP3 and BCL2.
  BZLF1 inhibits TP53 by ubiquitination.
  MDM2 inhibits TP53 by ubiquitination.
  LMP1 binds TRAF3/TRAF5 and TRADD.
  LMP1 activates JAK3.
  TRAF3/TRAF5 indirectly activates PIK3CA_B_D/PIK3R1_2_3 and MAP3K14.
  MAP3K14 activates IKBKA by phosphorylation.
  IKBKA activates RELB/NFKB2 by phosphorylation.
  RELB/NFKB2 induces expression of FCER2, ENTPD1_3_8, TNFRSF5, CD44, ITGAL, CD58, ICAM1, VIM, TNFAIP3 and BCL2.
  PIK3CA_B_D/PIK3R1_2_3 activates Phosphatidylinositol-3,4,5-trisphosphate.
  Phosphatidylinositol-3,4,5-trisphosphate activates AKT.
  TRADD indirectly activates MAP3K14.
  TRADD activates the complex of TRAF6 + MAP3K7IP1/MAP3K7IP2 + MAP3K7 and the complex of TRAF2 + RIPK1.
  The complex of TRAF2 + RIPK1 activates MAP2K3/MAP2K6.
  MAP2K3/MAP2K6 activates P38 by phosphorylation.
  P38 activates JUN by phosphorylation.
  JUN induces expression of FCER2, ENTPD1_3_8, TNFRSF5, CD44, ITGAL, CD58, ICAM1, VIM, TNFAIP3 and BCL2.
  JAK3 activates the complex of STAT1 + STAT3.
  MAP3K7 activates IKBKA/IKBKB/IKBKG and MAP2K4/MAP2K7 by phosphorylation.
  MAP2K4/MAP2K7 activates JNK by phosphorylation.
  JNK activates JUN by phosphorylation.
  LMP2B indirectly inhibits LMP2A.
  LMP2A activates LYN and SYK.
  SYK activates PIK3CA_B_D/PIK3R1_2_3.
  PIK3CA_B_D/PIK3R1_2_3 activates RAC1.
  LYN activates PIK3CA_B_D/PIK3R1_2_3.
  NEDD4 inhibits LMP2A, LYN and SYK by ubiquitination.
  CDKN1A inhibits the complex of CDK4/CDK6 + CCND1/CCND2/CCND3 and the complex of CDK2 + CCNA/CCNE.
  The complex of CDK2 + CCNA/CCNE phosphorylates RB1.
  RB1 dissociates from transcription factor E2F1/transcription factor E2F2/transcription factor E2F3.
  The complex of CDK4/CDK6 + CCND1/CCND2/CCND3 phosphorylates RB1.
  EBNA6 activates the complex of CDK4/CDK6 + CCND1/CCND2/CCND3 and SKP2.
  SKP2 activates RB1 by ubiquitination.
  IGH activates LYN and SYK.
  SYK activates the complex of BTK + BLNK.
  SYK indirectly activates SYK.
  The complex of BTK + BLNK activates PLCG2.
  PLCG2 activates D-myo-Inositol 1,4,5-trisphosphate.
  LYN activates the complex of BTK + BLNK.
  LYN indirectly activates LYN.
  EBNA6 activates the complex of CDK2 + CCNA/CCNE.
  SKP2 inhibits CDKN1B by ubiquitination.
  CDKN1B inhibits the complex of CDK4/CDK6 + CCND1/CCND2/CCND3 and the complex of CDK2 + CCNA/CCNE.

## Orthologs on the map
  phosphatidylinositol-4,5-bisphosphate 3-kinase catalytic subunit alpha/beta/delta (PIK3CA_B_D, K00922) [EC 2.7.1.153]: human PIK3CA, PIK3CB, PIK3CD, PIK3CG
  apyrase (ENTPD1_3_8, CD39, K01510) [EC 3.6.1.5]: human ENTPD8, ENTPD1, ENTPD3
  apoptotic protease-activating factor (APAF1, K02084): human APAF1
  cyclin-dependent kinase 4 (CDK4, K02089) [EC 2.7.11.22]: human CDK4
  cyclin-dependent kinase 6 (CDK6, K02091) [EC 2.7.11.22]: human CDK6
  apoptosis regulator BAX (BAX, K02159): human BAX
  apoptosis regulator Bcl-2 (BCL2, K02161): human BCL2
  caspase 3 (CASP3, K02187) [EC 3.4.22.56]: human CASP3
  cyclin-dependent kinase 2 (CDK2, K02206) [EC 2.7.11.22]: human CDK2
  FAS-associated death domain protein (FADD, K02373): human FADD
  nuclear factor NF-kappa-B p105 subunit (NFKB1, K02580): human NFKB1
  NF-kappa-B inhibitor beta (NFKBIB, K02581): human NFKBIB
  phosphoinositide-3-kinase regulatory subunit alpha/beta/delta (PIK3R1_2_3, K02649): human P3R3URF-PIK3R3, PIK3R5, PIK3R1, PIK3R2, PIK3R3
  receptor-interacting serine/threonine-protein kinase 1 (RIPK1, RIP1, K02861) [EC 2.7.11.1]: human RIPK1
  26S proteasome regulatory subunit N1 (PSMD2, RPN1, K03028): human PSMD2; budding yeast RPN1
  26S proteasome regulatory subunit N10 (PSMD4, RPN10, K03029): human PSMD4; budding yeast RPN10
  26S proteasome regulatory subunit N11 (PSMD14, RPN11, K03030): human PSMD14; budding yeast RPN11
  26S proteasome regulatory subunit N12 (PSMD8, RPN12, K03031): human PSMD8; budding yeast RPN12
  26S proteasome regulatory subunit N2 (PSMD1, RPN2, K03032): human PSMD1; budding yeast RPN2
  26S proteasome regulatory subunit N3 (PSMD3, RPN3, K03033): human PSMD3; budding yeast RPN3
  26S proteasome regulatory subunit N5 (PSMD12, RPN5, K03035): human PSMD12; budding yeast RPN5
  26S proteasome regulatory subunit N6 (PSMD11, RPN6, K03036): human PSMD11; budding yeast RPN6
  26S proteasome regulatory subunit N7 (PSMD6, RPN7, K03037): human PSMD6; budding yeast RPN7
  26S proteasome regulatory subunit N8 (PSMD7, RPN8, K03038): human PSMD7; budding yeast RPN8
  26S proteasome regulatory subunit N9 (PSMD13, RPN9, K03039): human PSMD13; budding yeast RPN9
  26S proteasome regulatory subunit T1 (PSMC2, RPT1, K03061): human PSMC2; budding yeast RPT1
  26S proteasome regulatory subunit T2 (PSMC1, RPT2, K03062): human PSMC1; budding yeast RPT2
  26S proteasome regulatory subunit T3 (PSMC4, RPT3, K03063): human PSMC4; budding yeast RPT3
  26S proteasome regulatory subunit T4 (PSMC6, RPT4, K03064): human PSMC6; budding yeast RPT4
  26S proteasome regulatory subunit T5 (PSMC3, RPT5, K03065): human PSMC3; budding yeast RPT5
  26S proteasome regulatory subunit T6 (PSMC5, RPT6, K03066): human PSMC5; budding yeast RPT6
  tumor necrosis factor superfamily, member 2 (TNF, TNFA, K03156): human TNF
  tumor necrosis factor receptor superfamily member 5 (TNFRSF5, CD40, K03160): human CD40
  tumor necrosis factor receptor type 1-associated DEATH domain protein (TRADD, K03171): human TRADD
  TNF receptor-associated factor 2 (TRAF2, K03173) [EC 2.3.2.27]: human TRAF2
  TNF receptor-associated factor 3 (TRAF3, K03174): human TRAF3
  TNF receptor-associated factor 6 (TRAF6, K03175) [EC 2.3.2.27]: human TRAF6
  DNA polymerase kappa (POLK, K03511) [EC 2.7.7.7]: human POLK
  F-box and leucine-rich repeat protein 1 (S-phase kinase-associated protein 2) (SKP2, FBXL1, K03875): human SKP2
  complement receptor type 2 (CR2, CD21, K04012): human CR2
  Myc proto-oncogene protein (MYC, K04377): human MYC
  tumor necrosis factor receptor superfamily member 6 (TNFRSF6, FAS, K04390): human FAS
  Ras-related C3 botulinum toxin substrate 1 (RAC1, K04392): human RAC1
  caspase 8 (CASP8, K04398) [EC 3.4.22.61]: human CASP8
  caspase 9 (CASP9, K04399) [EC 3.4.22.62]: human CASP9
  growth arrest and DNA-damage-inducible protein (GADD45, K04402): human GADD45G, GADD45A, GADD45B
  TAK1-binding protein 1 (MAP3K7IP1, TAB1, K04403): human TAB1
  TAK1-binding protein 2 (MAP3K7IP2, TAB2, K04404): human TAB2
  mitogen-activated protein kinase kinase kinase 7 (MAP3K7, TAK1, K04427) [EC 2.7.11.25]: human MAP3K7
  mitogen-activated protein kinase kinase 4 (MAP2K4, MKK4, K04430) [EC 2.7.12.2]: human MAP2K4
  mitogen-activated protein kinase kinase 7 (MAP2K7, MKK7, K04431) [EC 2.7.12.2]: human MAP2K7
  mitogen-activated protein kinase kinase 3 (MAP2K3, MKK3, K04432) [EC 2.7.12.2]: human MAP2K3
  mitogen-activated protein kinase kinase 6 (MAP2K6, MKK6, K04433) [EC 2.7.12.2]: human MAP2K6
  mitogen-activated protein kinase 8/9/10 (c-Jun N-terminal kinase) (JNK, K04440) [EC 2.7.11.24]: human MAPK8, MAPK9, MAPK10
  p38 MAP kinase (P38, K04441) [EC 2.7.11.24]: human MAPK14, MAPK11, MAPK13, MAPK12; budding yeast HOG1
  transcription factor AP-1 (JUN, K04448): human JUN
  tumor protein p53 (TP53, P53, K04451): human TP53
  RAC serine/threonine-protein kinase (AKT, K04456) [EC 2.7.11.1]: human AKT3, AKT1, AKT2
  mitogen-activated protein kinase kinase kinase 14 (MAP3K14, NIK, K04466) [EC 2.7.11.25]: human MAP3K14
  inhibitor of nuclear factor kappa-B kinase subunit alpha (IKBKA, IKKA, K04467) [EC 2.7.11.10]: human CHUK
  nuclear factor of kappa light polypeptide gene enhancer in B-cells 2 (NFKB2, K04469): human NFKB2
  G1/S-specific cyclin-D1 (CCND1, K04503): human CCND1
  signal transducer and activator of transcription 3 (STAT3, K04692): human STAT3
  interferon regulatory factor 9 (IRF9, ISGF3G, K04693): human IRF9
  BH3 interacting domain death agonist (BID, K04726): human BID
  myeloid differentiation primary response protein MyD88 (MYD88, K04729): human MYD88
  interleukin-1 receptor-associated kinase 1 (IRAK1, K04730) [EC 2.7.11.1]: human IRAK1
  interleukin-1 receptor-associated kinase 4 (IRAK4, K04733) [EC 2.7.11.1]: human IRAK4
  NF-kappa-B inhibitor alpha (NFKBIA, K04734): human NFKBIA
  transcription factor p65 (RELA, K04735): human RELA
  interferon receptor 1 (IFNAR1, K05130): human IFNAR1
  interferon receptor 2 (IFNAR2, K05131): human IFNAR2
  interleukin 6 (IL6, K05405): human IL6
  TANK-binding kinase 1 (TBK1, K05410) [EC 2.7.11.10]: human TBK1
  interferon regulatory factor 3 (IRF3, K05411): human IRF3
  interferon alpha (IFNA, K05414): human IFNA1, IFNA2, IFNA4, IFNA5, IFNA6, IFNA7, IFNA8, IFNA10, IFNA13, IFNA14, IFNA16, IFNA17, IFNA21
  interferon beta (IFNB, K05415): human IFNB1
  ATP-binding cassette, subfamily B (MDR/TAP), member 2 (ABCB2, TAP1, K05653) [EC 7.4.2.14]: human TAP1
  ATP-binding cassette, subfamily B (MDR/TAP), member 3 (ABCB3, TAP2, K05654) [EC 7.4.2.14]: human TAP2
  integrin alpha L (ITGAL, CD11a, K05718): human ITGAL
  tyrosine-protein kinase Lyn (LYN, K05854) [EC 2.7.10.2]: human LYN
  spleen tyrosine kinase (SYK, K05855) [EC 2.7.10.2]: human SYK
  phosphatidylinositol phospholipase C, gamma-2 (PLCG2, K05859) [EC 3.1.4.11]: human PLCG2
  NF-kappa-B inhibitor epsilon (NFKBIE, K05872): human NFKBIE
  recombining binding protein suppressor of hairless (RBPSUH, RBPJK, K06053): human RBPJL, RBPJ
  hairy and enhancer of split 1 (HES1, K06054): human HES1
  SNW domain-containing protein 1 (SNW1, SKIIP, K06063): human SNW1; budding yeast PRP45
  nuclear receptor co-repressor 2 (NCOR2, SMRT, K06065): human NCOR2
  CBF1 interacting corepressor (CIR, K06066): human CIRSR
  histone deacetylase 1/2 (HDAC1_2, K06067) [EC 3.5.1.98]: human HDAC1, HDAC2; budding yeast RPD3
  CD44 antigen (CD44, K06256): human CD44
  T-cell surface glycoprotein CD3 delta chain (CD3D, K06450): human CD3D
  T-cell surface glycoprotein CD3 epsilon chain (CD3E, K06451): human CD3E
  T-cell surface glycoprotein CD3 gamma chain (CD3G, K06452): human CD3G
  CD3Z antigen, zeta polypeptide (CD3Z, CD247, K06453): human CD247
  B-lymphocyte antigen CD19 (CD19, K06465): human CD19
  low affinity immunoglobulin epsilon Fc receptor (FCER2, CD23, K06468): human FCER2
  intercellular adhesion molecule 1 (ICAM1, CD54, K06490): human ICAM1
  CD58 antigen (CD58, LFA3, K06492): human CD58
  retinoblastoma-associated protein (RB1, K06618): human RB1
  transcription factor E2F3 (K06620): human E2F1, E2F3
  cyclin-dependent kinase inhibitor 1B (CDKN1B, P27, K06624): human CDKN1B
  cyclin-dependent kinase inhibitor 1A (CDKN1A, P21, K06625): human CDKN1A
  G1/S-specific cyclin-E1 (CCNE, K06626): human CCNE1, CCNE2
  cyclin-A (CCNA, K06627): human CCNA2, CCNA1
  E3 ubiquitin-protein ligase Mdm2 (MDM2, K06643) [EC 2.3.2.27]: human MDM2
  26S proteasome regulatory subunit N13 (RPN13, K06691): human ADRM1; budding yeast RPN13
  MHC class I antigen (MHC1, K06751): human HLA-A, HLA-B, HLA-C, HLA-E, HLA-F, HLA-G
  MHC class II antigen (MHC2, K06752): human 100507709, 100507714, 100509457, 101060835, HLA-DMA, HLA-DMB, HLA-DOA, HLA-DOB, HLA-DPA1, HLA-DPB1, HLA-DQA1, HLA-DQA2, HLA-DQB1, HLA-DQB2, HLA-DRA, HLA-DRB1, HLA-DRB3, HLA-DRB4, HLA-DRB5
  immunoglobulin heavy chain (IGH, K06856): human IGH
  inhibitor of nuclear factor kappa-B kinase subunit beta (IKBKB, IKKB, K07209) [EC 2.7.11.10]: human IKBKB
  inhibitor of nuclear factor kappa-B kinase subunit gamma (IKBKG, IKKG, K07210): human IKBKG
  inhibitor of nuclear factor kappa-B kinase subunit epsilon (IKBKE, IKKE, K07211) [EC 2.7.11.10]: human IKBKE
  Bruton agammaglobulinemia tyrosine kinase (BTK, K07370) [EC 2.7.10.2]: human BTK
  B-cell linker protein (BLNK, K07371): human BLNK
  vimentin (VIM, K07606): human VIM
  beta-2-microglobulin (B2M, K08055): human B2M
  protein disulfide-isomerase A3 (PDIA3, GRP58, K08056) [EC 5.3.4.1]: human PDIA3
  calreticulin (CALR, K08057): human CALR
  TAP binding protein (tapasin) (TAPBP, K08058): human TAPBP
  cytochrome c (CYC, K08738): human CYCS; budding yeast CYC7, CYC1
  transcription factor RelB (RELB, K09253): human RELB
  runt-related transcription factor 3 (RUNX3, AML2, K09279): human RUNX3
  transcription factor E2F2 (K09389): human E2F2
  interferon regulatory factor 7 (IRF7, K09447): human IRF7
  TNF receptor-associated factor 5 (TRAF5, K09849): human TRAF5
  DNA damage-binding protein 2 (DDB2, K10140): human DDB2
  G1/S-specific cyclin-D2 (CCND2, K10151): human CCND2
  G1/S-specific cyclin-D3 (CCND3, K10152): human CCND3
  toll-like receptor 2 (TLR2, CD282, K10159): human TLR2
  E3 ubiquitin-protein ligase NEDD4 (NEDD4, RSP5, K10591) [EC 2.3.2.26]: human NEDD4; budding yeast RSP5
  T cell receptor alpha chain V region (TRAV, K10784)
  T-cell receptor beta chain V region (TRBV, K10785)
  26 proteasome complex subunit DSS1 (SHFM1, DSS1, K10881): human SEM1; budding yeast SEM1
  Janus kinase 1 (JAK1, K11217) [EC 2.7.10.2]: human JAK1
  Janus kinase 3 (JAK3, K11218) [EC 2.7.10.2]: human JAK3
  non-receptor tyrosine-protein kinase TYK2 (TYK2, K11219) [EC 2.7.10.2]: human TYK2
  signal transducer and activator of transcription 1 (STAT1, K11220): human STAT1
  signal transducer and activator of transcription 2 (STAT2, K11221): human STAT2
  paired amphipathic helix protein Sin3a (SIN3A, K11644): human SIN3A; budding yeast SIN3
  ubiquitin carboxyl-terminal hydrolase 7 (USP7, UBP15, K11838) [EC 3.4.19.12]: human USP7; budding yeast UBP15
  tumor necrosis factor, alpha-induced protein 3 (TNFAIP3, A20, K11859) [EC 3.4.19.12]: human TNFAIP3
  ubiquitin cross-reactive protein (ISG15, K12159): human ISG15
  ATP-dependent RNA helicase DDX58 (RIGI, DDX58, K12646) [EC 5.6.2.6]: human RIGI
  mitochondrial antiviral-signaling protein (MAVS, IPS1, K12648): human MAVS
  C-X-C motif chemokine 10 (CXCL10, IP10, K12671): human CXCL10
  Bcl-2 homologous antagonist/killer (BAK, BAK1, K14021): human BAK1
  2'-5'-oligoadenylate synthetase (OAS, K14216) [EC 2.7.7.84]: human OAS1, OAS2, OAS3
  eukaryotic translation initiation factor 2-alpha kinase 2 (EIF2AK2, K16195) [EC 2.7.11.1]: human EIF2AK2
  Bcl-2-like protein 11 (BCL2L11, BIM, K16341): human BCL2L11
  transcription factor E2F1 (K17454): human E2F1
  histone deacetylase complex subunit SAP30 (SAP30, K19202): human SAP30L, SAP30; budding yeast SAP30
  Lymphocryptovirus envelope glycoprotein GP350 (BLLF1, K19450)
  Lymphocryptovirus envelope glycoprotein H (gH, K19451)
  Lymphocryptovirus envelope glycoprotein L (gL, K19452)
  Lymphocryptovirus virion egress protein UL7 (BBRF2, K19453)
  Lymphocryptovirus serine/threonine-protein kinase BGLF4 (BGLF4, K19455) [EC 2.7.11.1]
  Lymphocryptovirus nuclear antigen leader protein (EBNALP, K19456)
  Lymphocryptovirus nuclear antigen 2 (EBNA2, K19457)
  Lymphocryptovirus nuclear antigen 6 (EBNA6, EBNA3C, K19458)
  Lymphocryptovirus latent membrane protein 1 (LMP1, K19459)
  Lymphocryptovirus latent membrane protein 2A (LMP2A, K19460)
  Lymphocryptovirus nuclear antigen 1 (EBNA1, BKRF1, K19461)
  Lymphocryptovirus trans-activator protein BZLF1 (BZLF1, K19462)
  Lymphocryptovirus apoptosis regulator BHRF1 (BHRF1, K19463)
  Lymphocryptovirus nuclear antigen 3 (EBNA3, EBNA3A, K21855)
  Lymphocryptovirus nuclear antigen 4 (EBNA4, EBNA3B, K21856)
  Lymphocryptovirus large tegment protein deneddylase (BPLF1, K22972) [EC 3.4.19.12]
  Lymphocryptovirus secreted protein BARF1 (BARF1, K22973)
  Lymphocryptovirus protein BNLF2a (BNLF2A, K22974)
  Lymphocryptovirus G-protein coupled receptor BILF1 (BILF1, K22975)
  Lymphocryptovirus latent membrane protein 2B (LMP2B, K23074)
  tapasin-related protein (TAPBPL, K28445): human TAPBPL

## Compounds
  Calcium cation (C00076)
  D-myo-Inositol 1,4,5-trisphosphate (C01245)
  Phosphatidylinositol-3,4,5-trisphosphate (C05981)

## Network elements (human)
  EBV EBNA1 to p53-mediated transcription (N00223)
  EBV EBNALP RBP-Jk-mediated transcription (N00224)
  EBV EBNA2 to RBP-Jk-mediated transcription (N00225)
  EBV EBNA3A/3B/3C to RBP-Jk-mediated transcription (N00226)
  EBV EBNA3C to intrinsic apoptotic pathway (N00262)
  EBV EBNA3C to p53-mediated transcription (N00263)
  EBV EBNA3C to p27-Cell cycle G1/S (N00264)
  EBV LMP1 to NFKB signaling pathway (N00265)
  EBV LMP2A to PI3K signaling pathway (N00266)
  EBV BPLF1 to TLR2/4-NFKB signaling pathway (N00466)
  EBV BPLF1 to TLR2/4-NFKB signaling pathway (N00467)
  EBV BPLF1 to TLR2/4-NFKB signaling pathway (N00468)
  EBV BGLF4 to RIG-I-like receptor signaling pathway (N00470)
  EBV LMP2A/2B to IFN signaling pathway (N00471)
  EBV LMP1 to IFN signaling pathway (N00472)
  EBV BGLF4 to IFN signaling pathway (N00473)
  EBV BHRF1 to intrinsic apoptotic pathway (N00474)
  EBV BHRF1 to intrinsic apoptotic pathway (N00475)
  EBV BHRF1 to intrinsic apoptotic pathway (N00476)
  EBV BHRF1 to crosstalk between extrinsic and intrinsic apoptotic pathways (N00477)
  EBV BARF1 to intrinsic apoptotic pathway (N00478)
  EBV BNLF2a to antigen processing and presentation by MHC class I molecules (N00479)
  EBV BILF1 to antigen processing and presentation by MHC class I molecules (N00480)
  EBV BZLF1 to p53-mediated transcription (N00481)
  EBV EBNA3C to p27-Cell cycle G1/S (N00482)
  EBV EBNA3C to cell cycle G1/S (N00483)
  EBV EBNA3C to cell cycle G1/S (N00484)
  EBV LMP1 to PI3K signaling pathway (N00485)
  EBV LMP1 to Jak-STAT signaling pathway (N00486)
  EBV LMP2A to BCR signaling pathway (N00488)

## Diseases
  Infectious mononucleosis (H00367)

## Related pathways
  Proteasome (map03050)
  MAPK signaling pathway (map04010)
  Calcium signaling pathway (map04020)
  NF-kappa B signaling pathway (map04064)
  Cell cycle (map04110)
  p53 signaling pathway (map04115)
  Apoptosis (map04210)
  Antigen processing and presentation (map04612)
  Toll-like receptor signaling pathway (map04620)
  RIG-I-like receptor signaling pathway (map04622)
  JAK-STAT signaling pathway (map04630)
  B cell receptor signaling pathway (map04662)

## References
  Young LS and Rickinson AB. Epstein-Barr virus: 40 years on. Nat Rev Cancer 4:757-68 (2004) doi:10.1038/nrc1452
  Saha A and Robertson ES. Epstein-Barr virus-associated B-cell lymphomas: pathogenesis and clinical outcomes. Clin Cancer Res 17:3056-63 (2011) doi:10.1158/1078-0432.CCR-10-2578
  Ning S. Innate immune modulation in EBV infection. Herpesviridae 2:1 (2011) doi:10.1186/2042-4280-2-1
  Stanfield BA and Luftig MA. Recent advances in understanding Epstein-Barr virus. F1000Res 6:386 (2017) doi:10.12688/f1000research.10591.1
  van Gent M et al. Epstein-Barr virus large tegument protein BPLF1 contributes to innate immune evasion through interference with toll-like receptor signaling. PLoS Pathog 10:e1003960 (2014) doi:10.1371/journal.ppat.1003960
  Rajsbaum R and Garcia-Sastre A. Viral evasion mechanisms of early antiviral responses involving regulation of ubiquitin pathways. Trends Microbiol 21:421-9 (2013) doi:10.1016/j.tim.2013.06.006
  Hoffmann HH et al. Interferons and viruses: an evolutionary arms race of molecular interactions. Trends Immunol 36:124-38 (2015) doi:10.1016/j.it.2015.01.004
  Spender LC and Inman GJ. Inhibition of germinal centre apoptotic programmes by epstein-barr virus. Adv Hematol 2011:829525 (2011) doi:10.1155/2011/829525
  Fu Q et al. Epstein-Barr virus interactions with the Bcl-2 protein family and apoptosis in human tumor cells. J Zhejiang Univ Sci B 14:8-24 (2013) doi:10.1631/jzus.B1200189
  Wang Y et al. The regulatory role of protein phosphorylation in human gammaherpesvirus associated cancers. Virol Sin 32:357-368 (2017) doi:10.1007/s12250-017-4081-9
  Melchjorsen J. Learning from the messengers: innate sensing of viruses and cytokine regulation of immunity - clues for treatments and vaccines. Viruses 5:470-527 (2013) doi:10.3390/v5020470
  Hansen TH and Bouvier M. MHC class I antigen presentation: learning from viral evasion strategies. Nat Rev Immunol 9:503-13 (2009) doi:10.1038/nri2575
  Ressing ME et al. Epstein-Barr virus evasion of CD8(+) and CD4(+) T cell immunity via concerted actions of multiple gene products. Semin Cancer Biol 18:397-408 (2008) doi:10.1016/j.semcancer.2008.10.008
  Horst D et al. Viral evasion of T cell immunity: ancient mechanisms offering new applications. Curr Opin Immunol 23:96-103 (2011) doi:10.1016/j.coi.2010.11.005
  Ghosh Roy S et al. Epigenetic Impact on EBV Associated B-Cell Lymphomagenesis. Biomolecules 6:E46 (2016) doi:10.3390/biom6040046
  Dawson CW et al. The role of the EBV-encoded latent membrane proteins LMP1 and LMP2 in the pathogenesis of nasopharyngeal carcinoma (NPC). Semin Cancer Biol 22:144-53 (2012) doi:10.1016/j.semcancer.2012.01.004
  Cai Q et al. Epstein-Barr virus-positive T/NK-cell lymphoproliferative disorders. Exp Mol Med 47:e133 (2015) doi:10.1038/emm.2014.105
  Zheng H et al. Role of Epstein-Barr virus encoded latent membrane protein 1 in the carcinogenesis of nasopharyngeal carcinoma. Cell Mol Immunol 4:185-96 (2007)
  Ersing I et al. NF-kappaB and IRF7 pathway activation by Epstein-Barr virus Latent Membrane Protein 1. Viruses 5:1587-606 (2013) doi:10.3390/v5061587
  Wang LW et al. Epstein-Barr Virus LMP1-Mediated Oncogenicity. J Virol 91:e01718-16 (2017) doi:10.1128/JVI.01718-16
  Mori N et al. Repression of Smad-dependent transforming growth factor-beta signaling by Epstein-Barr virus latent membrane protein 1 through nuclear factor-kappaB. Int J Cancer 105:661-8 (2003) doi:10.1002/ijc.11146
  Edwards RH et al. Changes in expression induced by Epstein-Barr Virus LMP1-CTAR1: potential role of bcl3. MBio 6:e00441-15 (2015) doi:10.1128/mBio.00441-15
  Thorley-Lawson DA. Epstein-Barr virus: exploiting the immune system. Nat Rev Immunol 1:75-82 (2001) doi:10.1038/35095584
  Eliopoulos AG and Young LS. LMP1 structure and signal transduction. Semin Cancer Biol 11:435-44 (2001) doi:10.1006/scbi.2001.0410
  Holowaty MN et al. Protein interaction domains of the ubiquitin-specific protease, USP7/HAUSP. J Biol Chem 278:47753-61 (2003) doi:10.1074/jbc.M307200200
  Kang H et al. Emerging biomarkers in head and neck cancer in the era of genomics. Nat Rev Clin Oncol 12:11-26 (2015) doi:10.1038/nrclinonc.2014.192
  Tornesello ML et al. Human Oncoviruses and p53 Tumor Suppressor Pathway Deregulation at the Origin of Human Cancers. Cancers (Basel) 10:E213 (2018) doi:10.3390/cancers10070213
  Sato Y et al. Degradation of phosphorylated p53 by viral protein-ECS E3 ligase complex. PLoS Pathog 5:e1000530 (2009) doi:10.1371/journal.ppat.1000530
  Saha A et al. Epstein-Barr virus nuclear antigen 3C augments Mdm2-mediated p53 ubiquitination and degradation by deubiquitinating Mdm2. J Virol 83:4652-69 (2009) doi:10.1128/JVI.02408-08
  Yi F et al. Epstein-Barr virus nuclear antigen 3C targets p53 and modulates its transcriptional and apoptotic activities. Virology 388:236-47 (2009) doi:10.1016/j.virol.2009.03.027
  Kumar P et al. Deregulation of the cell cycle machinery by Epstein-Barr virus nuclear antigen 3C. Future Virol 4:79-91 (2009) doi:10.2217/17460794.4.1.79
  Longnecker R. Epstein-Barr virus latency: LMP2, a regulator or means for Epstein-Barr virus persistence? Adv Cancer Res 79:175-200 (2000) doi:10.1016/s0065-230x(00)79006-3
  El-Sharkawy A et al. Epstein-Barr Virus-Associated Malignancies: Roles of Viral Oncoproteins in Carcinogenesis. Front Oncol 8:265 (2018) doi:10.3389/fonc.2018.00265
  Dolcetti R and Masucci MG. Epstein-Barr virus: induction and control of cell transformation. J Cell Physiol 196:207-18 (2003) doi:10.1002/jcp.10263
  Saha A et al. Epstein-Barr virus nuclear antigen 3C facilitates G1-S transition by stabilizing and enhancing the function of cyclin D1. PLoS Pathog 7:e1001275 (2011) doi:10.1371/journal.ppat.1001275
  PubMed ids linked to this entry: 10818681, 11669605, 11905817, 12740915, 12811813, 14506283, 15510157, 17601372, 18977445, 19244339, 19394062, 19498380, 19649319, 21146386, 21347341, 21372216, 21429244, 22110506, 22249143, 23303627, 23435233, 23793113, 23850008, 24586164, 25403939, 25613730, 25635182, 25704559, 25873381, 27886133, 28408983, 28835489, 29116588, 29932446, 30116721
